Organism: Xanthomonas euvesicatoria pv. vesicatoria (strain 85-10) (Xanthomonas campestris pv. vesicatoria)

Member: tRNA (guanine-N(7)-)-methyltransferase, gene trmB (XCV3418), UniProt Q3BQ14, EC 2.1.1.33
  guanosine(46) in tRNA + S-adenosyl-L-methionine = N(7)-methylguanosine(46) in tRNA + S-adenosyl-L-homocysteine [RHEA:42708]
  Function: Catalyzes the formation of N(7)-methylguanine at position 46 (m7G46) in tRNA.
  Evidence for the pathway: by sequence model

Pathway: N(7)-methylguanine-tRNA biosynthesis (trna modification) in Xanthomonas euvesicatoria pv. vesicatoria (strain 85-10) (Xanthomonas campestris pv. vesicatoria).
